# Apigenin + 2 NADPH + 2 H+ + Oxygen <=> 2-Hydroxy-2,3-dihydrogenistein + 2 NADP+ + H2O
KEGG reaction R06792

## Equation
Apigenin + 2 NADPH + 2 H+ + Oxygen <=> 2-Hydroxy-2,3-dihydrogenistein + 2 NADP+ + H2O

## Compounds
* H2O (C00001, H2O)
* NADPH (C00005, C21H30N7O17P3)
* NADP+ (C00006, C21H29N7O17P3)
* Oxygen (C00007, O2)
* H+ (C00080, H)
* Apigenin (C01477, C15H10O5)
* 2-Hydroxy-2,3-dihydrogenistein (C12631, C15H12O6)

## Substrate-product pairs
* NADPH / NADP+ (RC00001)
* Apigenin / 2-Hydroxy-2,3-dihydrogenistein (RC02061)
